Mechanism scheme: Model illustrating how BM CD55+ intermediate mature neutrophils release NETs to induce BMSC senescence and promote bone aging
ROS Activated NETosis of Bone Marrow CD55+ Intermediate Mature Neutrophils Through HIF1α‐PADI4 Pathway to Initiate Bone Aging. Yutong Guo, et al. Adv Sci (Weinh). 2026 Mar;13(16). PMC13042873, F8

Mechanism scheme: Model illustrating how BM CD55+ intermediate mature neutrophils release NETs to induce BMSC senescence and promote bone aging. In 3‐mon male SAMP6 bone marrow, the number of intermediate mature neutrophils increases, while mature neutrophils decrease. Among the intermediate mature neutrophils, CD55+ neutrophils are significantly enriched, and CD55 primes NETosis through activation of the HIF1α–PADI4 pathway. ROS accumulating in the BM triggers NETosis through HIF1α–PADI4 pathway. NETs released in BM induce BMSC senescence and inhibit osteogenesis, contributing to bone aging. In turn, senescent BMSCs release more ROS, reinforcing the vicious cycle of inflammaging in the bone marrow

Candidate Mus musculus genes, from OCR of the figure and alias matching: Cd55, Hif1a, Padi4
